ESR1-GRIP1 complex

Organism: Homo sapiens

Subunits
Estrogen receptor (ESR1, UniProt P03372). Nuclear hormone receptor. The steroid hormones and their receptors are involved in the regulation of eukaryotic gene expression and affect cellular proliferation and differentiation in target tissues. Can activate the transcriptional activity of TFF1
Glutamate receptor-interacting protein 1 (GRIP1, UniProt Q9Y3R0). May play a role as a localized scaffold for the assembly of a multiprotein signaling complex and as mediator of the trafficking of its binding partners at specific subcellular location in neurons.